Drug: Nelotanserin (USAN/INN)
KEGG drug D09645

## Properties
* Formula: C18H15BrF2N4O2
* Exact mass: 436.0346
* Mol weight: 437.24

## Efficacy
* Hypnotic

## Targets
* HTR2A

## Pathways of the targets
* Calcium signaling pathway (hsa04020)
* Neuroactive ligand-receptor interaction (hsa04080)
* Serotonergic synapse (hsa04726)

## Classification
* Target-based classification of drugs > G Protein-coupled receptors > Rhodopsin family > Serotonin > HTR2A

## Comment
* Treatment of insomnia

## Cross-references
* CAS: 839713-36-9
* PubChem: 124490385
* LigandBox: D09645
